Arginine Vasopressin
Mus musculus, Comparative Toxicogenomics Database, MeSH D001127

Interactions in context:
- NPPA protein results in decreased susceptibility to Arginine Vasopressin (PMID 8188982)
